Reaction: UDP (MNXM1102128) + H(+) (MNXM1) + Amylose (MNXM727744) = UDP-alpha-D-glucose (MNXM1364019)
Mass and charge balanced.
Compounds:
- UDP (MNXM1102128; chebi:58223), C9H11N2O12P2, charge -3, SMILES O=C1C=CN([C@@H]2O[C@H](COP(=O)([O-])OP(=O)([O-])[O-])[C@@H](O)[C@H]2O)C(=O)N1
- H(+) (MNXM1; mnx:PROTON), H, charge 1, SMILES [H+]
- Amylose (MNXM727744; seedM:cpd11735), C6H10O5*2, charge 0, SMILES [*]O[C@H]1O[C@H](CO)[C@@H]([*])[C@H](O)[C@H]1O
- UDP-alpha-D-glucose (MNXM1364019; chebi:58885), C15H22N2O17P2, charge -2, SMILES O=C1C=CN([C@@H]2O[C@H](COP(=O)([O-])OP(=O)([O-])O[C@H]3O[C@H](CO)[C@@H](O)[C@H](O)[C@H]3O)[C@@H](O)[C@H]2O)C(=O)N1

The same reaction in each source database:
- ModelSEED: UDP-glucose = UDP + Amylose

Names: glycogen (starch) synthase; GLYGS; UDP-glucose:glycogen 4-alpha-D-glucosyltransferase; R06051; glycogen(starch) synthase
EC numbers: 2.4.1.11 (glycogen(starch) synthase)
Source identifiers: ModelSEED rxn09397, ModelSEED rxn15564
MetaNetX MNXR144629
